Pathway figure: Speculative model for UBQLN2ALS toxicity suppression through the UNC5 pathway
Paper: Axon guidance genes modulate neurotoxicity of ALS-associated UBQLN2. Sang Hwa Kim, et al. eLife. 2023;12:e84382. PMC10147378, F10

Caption: (Left panel) Wild-type motor neurons exhibit healthy neurites and well-elaborated growth cones devoid of UBQLN2 aggregates. (Center panel) Amyotrophic lateral sclerosis (ALS)-associated mutations in the proline-rich repeat (PRR) of UBQLN2 promote its misfolding and assembly into aggregates that trigger UNC5/DCC-dependent axonal retraction. UBQLN2ALS aggregates may directly initiate pathologic UNC5/DCC signaling or impact other aspects of cellular regulation, including the endolysosomal-autophagosomal pathway, leading to proteostasis deregulation and growth cone retraction. (Right panel) Suppression of UNC5/DCC signaling with rationally designed antibodies or small molecules (not shown) rescues growth cone defects in UBQLN2ALS motor neurons.
